Thiamine diphosphate biosynthesis in Haemophilus influenzae (strain ATCC 51907 / DSM 11121 / KW20 / Rd)

Class: Cofactor biosynthesis

Sub-pathway: 4-amino-2-methyl-5-diphosphomethylpyrimidine from 5-amino-1-(5-phospho-D-ribosyl)imidazole
Step 2 of 3: Hydroxymethylpyrimidine/phosphomethylpyrimidine kinase, gene thiD (HI_0416), UniProt P44697, EC 2.7.1.49, 2.7.4.7
  4-amino-5-hydroxymethyl-2-methylpyrimidine + ATP = 4-amino-2-methyl-5-(phosphooxymethyl)pyrimidine + ADP + H(+) [RHEA:23096]
  4-amino-2-methyl-5-(phosphooxymethyl)pyrimidine + ATP = 4-amino-2-methyl-5-(diphosphooxymethyl)pyrimidine + ADP [RHEA:19893]
  Function: Catalyzes the phosphorylation of hydroxymethylpyrimidine phosphate (HMP-P) to HMP-PP, and of HMP to HMP-P.
Step 3 of 3: Hydroxymethylpyrimidine/phosphomethylpyrimidine kinase, gene thiD (HI_0416), UniProt P44697, EC 2.7.1.49, 2.7.4.7
  4-amino-5-hydroxymethyl-2-methylpyrimidine + ATP = 4-amino-2-methyl-5-(phosphooxymethyl)pyrimidine + ADP + H(+) [RHEA:23096]
  4-amino-2-methyl-5-(phosphooxymethyl)pyrimidine + ATP = 4-amino-2-methyl-5-(diphosphooxymethyl)pyrimidine + ADP [RHEA:19893]

Sub-pathway: 4-methyl-5-(2-phosphoethyl)-thiazole from 5-(2-hydroxyethyl)-4-methylthiazole
Step 1 of 1: Hydroxyethylthiazole kinase, gene thiM (HI_0415), UniProt Q57233, EC 2.7.1.50
  5-(2-hydroxyethyl)-4-methylthiazole + ATP = 4-methyl-5-(2-phosphooxyethyl)-thiazole + ADP + H(+) [RHEA:24212]
  Cofactors: Mg(2+)
  Function: Catalyzes the phosphorylation of the hydroxyl group of 4-methyl-5-beta-hydroxyethylthiazole (THZ).
  Evidence for the pathway: by sequence model

Sub-pathway: thiamine phosphate from 4-amino-2-methyl-5-diphosphomethylpyrimidine and 4-methyl-5-(2-phosphoethyl)-thiazole
Step 1 of 1: Thiamine-phosphate synthase, gene thiE (HI_0417), UniProt P71350, EC 2.5.1.3
  2-[(2R,5Z)-2-carboxy-4-methylthiazol-5(2H)-ylidene]ethyl phosphate + 4-amino-2-methyl-5-(diphosphooxymethyl)pyrimidine + 2 H(+) = thiamine phosphate + CO2 + diphosphate [RHEA:47844]
  2-(2-carboxy-4-methylthiazol-5-yl)ethyl phosphate + 4-amino-2-methyl-5-(diphosphooxymethyl)pyrimidine + 2 H(+) = thiamine phosphate + CO2 + diphosphate [RHEA:47848]
  4-methyl-5-(2-phosphooxyethyl)-thiazole + 4-amino-2-methyl-5-(diphosphooxymethyl)pyrimidine + H(+) = thiamine phosphate + diphosphate [RHEA:22328]
  Cofactors: Mg(2+)
  Function: Condenses 4-methyl-5-(beta-hydroxyethyl)thiazole monophosphate (THZ-P) and 2-methyl-4-amino-5-hydroxymethyl pyrimidine pyrophosphate (HMP-PP) to form thiamine monophosphate (TMP).
  Evidence for the pathway: by sequence model

Sub-pathway: thiamine diphosphate from thiamine phosphate
Step 1 of 1: Thiamine-monophosphate kinase, gene thiL (HI_1305), UniProt Q57190, EC 2.7.4.16
  thiamine phosphate + ATP = thiamine diphosphate + ADP [RHEA:15913]
  Function: Catalyzes the ATP-dependent phosphorylation of thiamine-monophosphate (TMP) to form thiamine-pyrophosphate (TPP), the active form of vitamin B1.
  Evidence for the pathway: by sequence model
